Reaction: 2 NAD+ + trans-Cyclohexa-3,5-diene-1,2-diol <-> 2 NADH + 2 H+ + 2-Hydroxycyclohexa-3,5-diene-1-one (SABIO-RK)
MetaNetX Reaction: MNXR130959

Rattus norvegicus: 3(or 17)beta-hydroxysteroid dehydrogenase (EC 1.1.1.51), Akr1c12 (Q2MHD9). Source: Molecular cloning of a novel type of rat cytoplasmic 17beta-hydroxysteroid dehydrogenase distinct from the type 5 isozyme (PMID 16788056).
  NAD+ + trans-Cyclohexa-3,5-diene-1,2-diol => NADH + H+ + 2-Hydroxycyclohexa-3,5-diene-1-one; tissue liver; rate law Michaelis-Menten; recombinant; pH 7.4, 25 °C; Km(trans-Cyclohexa-3,5-diene-1,2-diol) 0.000215 M, kcat 0.6333 s^-1, kcat/Km(trans-Cyclohexa-3,5-diene-1,2-diol) 3000 M^-1 s^-1, concentration(NAD+) 0.001 M